Category: Hemeralopia
Organism: Homo sapiens
Source: DisGeNet, disease

Members (6):
1. ATXN7, CLN6, TSEN2, TSEN34, TSEN54, TTPA